MIA2 (CTAGE family, member 5)
Signalling relations curated in SPIKE. Organism: Homo sapiens.

- Interacts with: TRAF6 (Y2H) [PMID 17145710, 17353931]; MTTP [PMID 17474147]; ABL1 [PMID 17474147]